Pentalenolactone
KEGG compound C20407
Also called: Arenaemycin E

Properties
* Formula: C15H16O5
* Exact mass: 276.0998
* Mol weight: 276.28

Reactions
* Pentalenolactone F + Oxygen + 2 Reduced ferredoxin + 2 H+ <=> Pentalenolactone + 2 Oxidized ferredoxin + 2 H2O (R10162, EC 1.14.19.8)

Pathways
* Biosynthesis of various antibiotics (map00998)
* Metabolic pathways (map01100)
* Biosynthesis of secondary metabolites (map01110)

Modules
* Pentalenolactone biosynthesis, farnesyl-PP => pentalenolactone (M00819)

Classification
* Lipids > PR  Prenol lipids > PR01 Isoprenoids > PR0103 C15 isoprenoids (sesquiterpenes) > PR010374 Pentalenane sesquiterpenoids
* Secondary metabolites in pathway maps [br08011.html] > Biosynthetic pathways and modules of secondary metabolites

Cross-references
* CAS: 31501-48-1
* PubChem: 163312144
* LIPIDMAPS: LMPR0103740003
* PDB-CCD: 7PT[PDBj]
